Class: transporter

Ligands:
Approved drug: enoxacin (inhibitor, inhibition; pIC50 5.0; human; PMID 19630402)

Target: V-type ATPase V1 motor B2 subunit
Family: V-type ATPase
Genes: human ATP6V1B2; mouse Atp6v1b2; rat Atp6v1b2